SynGO synapse annotation of Npy1r
GO-CAM causal activity model. Organism: Rattus norvegicus.
Rationale: Fig.1: " - "In sections prepared for single labeling, Y1-R immunoreactivity is found in the cytosol, on the plasma membrane, and near synaptic vesicles in axon terminals or unmyelinated axons in the mNTS." Fig.2: " - "Y1-R is present in axon terminals containing NPY or TH in mNTS sections prepared for dual labeling. A: An axon terminal contains labeling for both Y1-R and NPY (Y1&NPY-t). Immunoperoxidase for Y1-R (arrowhead) is found in the cytosol near the plasma membrane and synaptic vesicles. " - Only the annotation to the plasma membrane is made since this is believed to represent the canonical localization for this neuropeptide receptor. - Based on the known transmembrane topology of the protein, the "integral component of ... membrane" term was chosen.. Experimental description: - "Two adult male Sprague-Dawley rats (Taconic Farms, Germantown, NY) were anesthetized":
Gene products: Npy1r

Annotated activities:
1. activity of Npy1r [electron microscopy, immunodetection assay: PMID 11891789]
   occurs in: presynaptic membrane (part of medulla oblongata) [PMID 11891789]